# LEEA_WS-2_3HPI-ELF26_UP

Organism: Arabidopsis thaliana
Source: PlantGSEA

Up- regulated expressed Arabidopsis thaliana (Ws-2) genes _Comparison 3 hpi with elf26: This Table lists the genes differentially expressed at (i) 3hpi C58, (ii) 3hpi GV3101, and those after a treatment with the elf26 peptide according to Zipfel et al. (2006). (DatasetsS 1 PubmedID:19794116)

Agrobacterium tumefaciens causes crown gall disease by transferring and integrating bacterial DNA (T-DNA) into the plant genome. To examine the physiological changes and adaptations during Agrobacterium-induced tumor development, we compared the profiles of salicylic acid (SA), ethylene (ET), jasmonic acid (JA), and auxin (indole-3-acetic acid [IAA]) with changes in the Arabidopsis thaliana transcriptome. Our Data indicate that host responses were much stronger toward the oncogenic strain C58 than to the disarmed strain GV3101 and that auxin acts as a key modulator of the Arabidopsis¨CAgrobacterium interaction. at initiation of infection, elevated levels of IAA and ET were associated with the induction of host genes involved in IAA, but not ET signaling. After T-DNA integration, SA as well as IAA and ET accumulated, but JA did not. This did not correlate with SA-controlled pathogenesis-related gene expression in the host, although high SA levels in mutant plants prevented tumor development, while low levels promoted it. Our Data are consistent with a scenario in which ET and later on SA control virulence of agrobacteria, whereas ET and auxin stimulate neovascularization during tumor formation. We suggest that crosstalk among IAA, ET, and SA balances pathogen defense launched by the host and tumor growth initiated by agrobacteria

Genes (31):
ACS6, ACS8, AT1G17860, AT1G19020, AT1G30700, AT1G52200, AT1G76600, AT2G43620, AT2G44370, AT2G47550, AT4G01870, AT4G13180, AT4G22530, AT5G02760, AT5G39580, AT5G64120, CP1, CYP81D8, GH3.3, GSTU24, IAA5, IAGLU, IOS1, MAPKKK14, MLO12,
NAC102, SAG21, SERAT2;1, WES1, WRKY40, WRKY53

Authors: Liming Lai and Xijin Ge
Collection: Literature
